Organisms with evidence: Arabidopsis thaliana col, Catharanthus roseus, Homo sapiens, Saccharomyces cerevisiae
Source: MetaCyc

Reactions in order:
1. 2 acetyl-CoA <=> acetoacetyl-CoA + coenzyme A (EC 2.3.1.16, 2.3.1.9)
   enzyme: acetyl-CoA C-acetyltransferase [Pseudomonas simiae], encoded by PS417_10515 (A0A1N7U0F8)
   enzyme: acetyl-CoA acetyltransferase [Homo sapiens], encoded by ACAT1 (P24752); activated by Na+ (allosteric), K+ (allosteric)
   enzyme: acetyl-CoA C-acetyltransferase [Enterococcus faecalis], encoded by mvaE (Q9FD70); inhibited by coenzyme A (competitive)
   enzyme: acetyl-CoA acetyltransferase [Clostridium kluyveri], encoded by thlA1 (A5N3I5); cofactors: L-selenomethionine
   enzyme: acetyl-CoA C-acetyltransferase, gene not recorded (protein acetyl-CoA C-acetyltransferase monomer)
   enzyme: acetyl-CoA acetyltransferase [Cupriavidus necator], encoded by phbA (H16_A1438)
   enzyme: acetyl-CoA C-acetyltransferase [Cupriavidus necator], encoded by bktB (H16_A1445)
   enzyme: acetoacetyl-CoA β-ketothiolase [Metallosphaera sedula], encoded by Msed_0656 (A4YEH9)
   enzyme: acetoacetyl-CoA thiolase, gene not recorded
   enzyme: acetyl-CoA acetyltransferase [Escherichia coli], encoded by atoB (b2224); inhibited by acetoacetyl-CoA; located in cytosol
   enzyme: acetyl-CoA acetyltransferase [Cereibacter sphaeroides], encoded by phaA (Q3IZW1)
   enzyme: acetyl-CoA acetyltransferase [Homo sapiens], encoded by ACAT2 (Q9BWD1)
   enzyme: acetyl-CoA acetyltransferase [Clostridium acetobutylicum], encoded by thl (CA_C2873); inhibited by iodoacetamide, 5,5'-dithio-bis-2-nitrobenzoate, coenzyme A (competitive), ATP, butanoyl-CoA; located in cytosol
   enzyme: acetyl-CoA C-acetyltransferase [Methylibium petroleiphilum PM1], encoded by Mpe_A3367 (A2SL81)
   enzyme: acetyl-CoA acetyltransferase [Saccharomyces cerevisiae], encoded by ERG10 (YPL028W); located in cytoplasm
   enzyme: acetyl-CoA acetyltransferase [Arabidopsis thaliana], encoded by AACT2, AACT1
   enzyme: acetyl-CoA acetyltransferase [Methanothermococcus thermolithotrophicus], encoded by mvaE (A0A384E138)
2. acetoacetyl-CoA + H2O + acetyl-CoA <=> H+ + coenzyme A + (S)-3-hydroxy-3-methylglutaryl-CoA (EC 2.3.3.10)
   enzyme: hydroxymethylglutaryl-CoA synthase [Homo sapiens], encoded by HMGCS1 (Q01581), HMGCS2 (P54868)
   enzyme: hydroxymethylglutaryl-CoA synthase [Enterococcus faecalis], encoded by mvaS (Q9FD71); cofactors: Mg2+
   enzyme: hydroxymethyl glutaryl-CoA synthase [Ustilago maydis], encoded by Hcs1 (UMAG_05362)
   enzyme: hydroxymethylglutaryl-CoA synthase [Saccharomyces cerevisiae], encoded by hmgS (YML126C); inhibited by Cd2+, 2-bromoacetyl CoA, acetoacetyl-CoA (competitive), (S)-3-hydroxy-3-methylglutaryl-CoA (competitive), phenylarsenious oxide, coenzyme A, N-ethylmaleimide, p-chloromercuribenzoate, arsenite
   enzyme: hydroxymethylglutaryl CoA synthase [Arabidopsis thaliana], encoded by BAP1 (At4g11820)
   enzyme: hydroxymethylglutaryl-CoA synthase [Haloferax volcanii], encoded by hmgB (HVO_2419)
   enzyme: hydroxymethylglutaryl-CoA synthase [Methanothermococcus thermolithotrophicus], encoded by hmgS (A0A384E143)
3. 2 H+ + 2 NADPH + (S)-3-hydroxy-3-methylglutaryl-CoA <=> 2 NADP+ + coenzyme A + (R)-mevalonate (EC 1.1.1.34)
   enzyme: 3-hydroxy-3-methylglutaryl-coenzyme A reductase [Homo sapiens], encoded by HMGCR (P04035); inhibited by cholesterol
   enzyme: 3-hydroxy-3-methylglutaryl-CoA reductase [Saccharomyces cerevisiae], encoded by HMG1 (YML075C); inhibited by ergosterol; located in membrane
   enzyme: 3-hydroxy-3-methylglutaryl-coenzyme A reductase [Sulfolobus solfataricus], encoded by hmgA (SSO0531)
   enzyme: 3-hydroxy-3-methylglutaryl coenzyme A reductase [Arabidopsis thaliana], encoded by HMG1 (At1g76490)
   enzyme: hydroxymethylglutaryl-CoA reductase [Enterococcus faecalis], encoded by mvaE (Q9FD70); inhibited by fluvastatin (competitive)
   enzyme: 3-hydroxy-3methylglutary-CoA reductase [Saccharomyces cerevisiae], encoded by HMG2 (YLR450W); inhibited by ergosterol; located in membrane
   enzyme: 3-hydroxy-3methylglutary-CoA reductase [Thermoplasma acidophilum], encoded by mvaA (Q9C4N0)
   enzyme: 3-hydroxy-3methylglutary-CoA reductase [Haloferax volcanii], encoded by hmgA (HVO_2583)
   enzyme: 3-hydroxy-3methylglutary-CoA reductase [Methanothermococcus thermolithotrophicus], encoded by hmgA (A0A4V8GZY0)
4. (R)-mevalonate + ATP <=> H+ + (R)-5-phosphomevalonate + ADP (EC 2.7.1.36)
   enzyme: mevalonate kinase [Methanocaldococcus jannaschii], encoded by mvk (MJ1087)
   enzyme: mevalonate kinase, gene not recorded
   enzyme: mevalonate kinase [Methanosarcina mazei], encoded by mvk (Q8PW39)
   enzyme: mevalonate kinase [Saccharomyces cerevisiae], encoded by ERG12 (YMR208W); located in cytoplasm
   enzyme: mevalonate kinase [Arabidopsis thaliana], encoded by MVK (At5g27450)
   enzyme: mevalonate kinase [Homo sapiens], encoded by MVK (Q03426); activated by (2E,6E)-farnesyl diphosphate (allosteric); inhibited by geranyl diphosphate
5. (R)-5-phosphomevalonate + ATP <=> (R)-mevalonate diphosphate + ADP (EC 2.7.4.2)
   enzyme: phosphomevalonate kinase, gene not recorded
   enzyme: phosphomevalonate kinase [Homo sapiens], encoded by PMVK (Q15126); located in peroxisomal lumen
   enzyme: phosphomevalonate kinase [Saccharomyces cerevisiae], encoded by ERG8 (YMR220W); located in cytoplasm
6. (R)-mevalonate diphosphate + ATP => isopentenyl diphosphate + CO2 + ADP + phosphate (EC 4.1.1.33)
   enzyme: mevalonate diphosphate decarboxylase [Arabidopsis thaliana], encoded by MVD1 (At2g38700)
   enzyme: mevalonate diphosphate decarboxylase [Saccharomyces cerevisiae], encoded by MVD1 (YNR043W)
   enzyme: diphosphomevalonate decarboxylase [Homo sapiens], encoded by MVD (P53602); inhibited by diphosphoglycolyl proline (competitive)
7. isopentenyl diphosphate <=> prenyl diphosphate (EC 5.3.3.2)
   enzyme: IPP isomerase [Saccharomyces cerevisiae], encoded by IDI1 (YPL117C); located in cytoplasm
   enzyme: isopentenyl diphosphate isomerase [Arabidopsis thaliana], encoded by IPP2 (At3g02780), IPP1 (At5g16440)
   enzyme: isopentenyl-diphosphate delta-isomerase [Homo sapiens], encoded by IDI1 (Q13907); activated by Mg2+ (allosteric); located in peroxisome
   enzyme: isopentenyl-diphosphate Δ-isomerase [Escherichia coli], encoded by idi (b2889); cofactors: Zn2+, Mg2+; inhibited by bromohydrin of isopentenyl pyrophosphate, iodoacetamide; located in cytosol
   enzyme: isopentenyl-diphosphate delta-isomerase [Homo sapiens], encoded by IDI2 (Q9BXS1); located in peroxisome
   enzyme: isopentenyl-diphosphate δ-isomerase [Sulfolobus shibatae], encoded by fni (J5U23_00185); cofactors: Mg2+, FMN
   enzyme: isopentenyl pyrophosphate isomerase, gene not recorded
   enzyme: IPP isomerase [Halobacterium sp. NRC-1], encoded by idiA (A0A4D6GUU4)
   enzyme: IPP isomerase [Methanocaldococcus jannaschii], encoded by fni (MJ0862)

Genes (41): PS417_10515, ACAT1, mvaE, thlA1, phbA, bktB, Msed_0656, atoB, phaA, ACAT2, thl, Mpe_A3367, ERG10, AACT2, AACT1, HMGCS1, HMGCS2, mvaS, Hcs1, hmgS, BAP1, hmgB, HMGCR, HMG1, hmgA, HMG2, mvaA, mvk, ERG12, MVK, PMVK, ERG8, MVD1, MVD, IDI1, IPP2, idi, IDI2, fni, IPP1, idiA

Pathway name: mevalonate pathway I (eukaryotes and bacteria)

Identifier: PWY-922
Synonyms: isoprenoid pathway; MVA pathway; isopentenyl diphosphate biosynthesis; dimethylallyl diphosphate biosynthesis
Pathway class: Mevalonate Pathways
Part of: superpathway of ergosterol biosynthesis I; superpathway of geranylgeranyldiphosphate biosynthesis I (via mevalonate); superpathway of cholesterol biosynthesis
Linked pathways: isopentenyl diphosphate -> geranyl diphosphate biosynthesis; acetyl-CoA -> pyruvate decarboxylation to acetyl CoA I; prenyl diphosphate -> trans, trans-farnesyl diphosphate biosynthesis; (2E,6E)-farnesyl diphosphate -> superpathway of ergosterol biosynthesis I
Expected taxonomic range: Sulfolobales; Archaea; Metazoa; Fungi; Bacteria; Viridiplantae
Key reactions: mevalonate diphosphate decarboxylase; 3-hydroxy-3methylglutary-CoA reductase
References: PMID 9885152, 12353619, 16270656

Summary:
General Background

The biosynthesis of isopentenyl diphosphate (IPP) can occur via two distinct routes: the mevalonate pathway I (MVA pathway, this pathway) and the methylerythritol phosphate pathway I (MEP pathway). In the former, IPP is synthesized from the condensation of three acetyl-CoA molecules; in contrast, in the MEP pathway IPP is synthesized via the condensation of pyruvate and D-glyceraldehyde 3-phosphate.

For many years, the MVA pathway was considered to be the sole source of IPP in all living organisms, however, several inconsistencies led to the discovery of the MEP pathway in bacteria and plants. The MEP pathway is present in most eubacteria, in unicellular green algae, in the chloroplasts of phototrophic organisms and in some unicellular eukaryotes related to photosynthetic phyla, such as the Plasmodium parasites.

The mevalonate pathway is found in animals, fungi, the cytoplasm of phototrophic organisms, archaea, and some eubacteria.

About This Pathway

In eukaryotic cells, the mevalonate pathway leads to plant sterol biosynthesis, ergosterol biosynthesis I and dolichol biosynthesis via the formation of farnesyl diphosphate (FPP). IPP from this pathway is also used to synthesize cytosolic geranylgeranyl diphosphate (GGPP) which is used (along with FPP) for the prenylation of proteins. In plants, the mevalonate pathway is also a source of isoprene units for the biosynthesis of a variety of terpenoids (cytokinins, brassinosteroids, sesquiterpenes, polyprenoids).

All the enzymes of this pathway have been isolated from bacteria. Additionally, a number of plant homologues have been demonstrated to be fully functional, largely through functional complementation of bacterial and yeast mutant strains.
